MNXR132031: reaction in the MetaNetX namespace

Reaction: pool = N(1)-acetylspermidine
Not balanced or not checked.
Compounds:
- pool (MNXM162314; sabiorkM:26534)
- N(1)-acetylspermidine (MNXM501; chebi:58324), C9H23N3O, charge 2, SMILES CC(=O)NCCC[NH2+]CCCC[NH3+]

The same reaction in each source database:
- SABIO-RK 13419: N1-Acetylspermidine = pool
